MNXR189432: tetrachloroethene reductive dehalogenase

Reaction: AH2 + tetrachloroethene = trichloroethene + A + chloride
Not balanced or not checked.
Compounds:
- AH2 (MNXM1105763; chebi:17499), H4*, charge 0, SMILES [H][*]([H])([H])[H]
- tetrachloroethene (MNXM3102; chebi:17300), C2Cl4, charge 0, SMILES ClC(Cl)=C(Cl)Cl
- trichloroethene (MNXM1198; chebi:16602), C2HCl3, charge 0, SMILES ClC=C(Cl)Cl
- A (MNXM35; chebi:13193), H4*, charge 0, SMILES [H][*]([H])([H])[H]
- chloride (MNXM735978; chebi:17996), Cl, charge -1, SMILES [Cl-]
EC numbers: 1.21.99.5 (tetrachloroethene reductive dehalogenase)

The same reaction in each source database:
- Rhea 20353: trichloroethene + chloride + A + H(+) = tetrachloroethene + AH2
